LINC01841 (Homo sapiens): relations recorded in Comparative Toxicogenomics Database

LINC01841 is affected by Aflatoxin B2 alpha [PMID 30157460]; aflatoxin B1 [PMID 30157460]; benzo[e]pyrene [PMID 30157460]; methapyrilene [PMID 30157460].